Protein RecA (recA, b2699, UniProt P0A7G6)

Organism: Escherichia coli K-12 MG1655
General function: SOS response
Specific function: Required for homologous recombination and the bypass of mutagenic DNA lesions by the SOS response. Catalyzes ATP-driven homologous pairing and strand exchange of DNA molecules necessary for DNA recombinational repair. Catalyzes the hydrolysis of ATP in the presence of single-stranded DNA, the ATP-dependent uptake of single-stranded DNA by duplex DNA, and the ATP-dependent hybridization of homologous single-stranded DNAs. The SOS response controls an apoptotic-like death (ALD) induced (in the absence of the mazE-mazF toxin-antitoxin module) in response to DNA damaging agents that is mediated by RecA and LexA (PubMed:22412352).

Gene Ontology
Function: ATP binding; cell motility; cellular response to DNA damage stimulus; cytoplasm; damaged DNA binding; DNA recombination; DNA repair; DNA-dependent ATPase activity; response to ionizing radiation; single-stranded DNA binding; SOS response